AzrR regulon
Shewanella oneidensis MR-1, RegPrecise 3

Biological process: Superoxide stress response
Effector: Paraquat
Regulator family: [Other]
Regulator locus tag: SO3584
Regulog: AzrR - Shewanellaceae
Regulator type: Transcription factor
Regulation mode: repressor
Size: 3 genes in 2 operons
Method: comparative genomics reconstruction; positions are relative to the first gene's start codon

Regulated operons:
- azrR. Site: CTTTATTTAATCTTGTAAAG at -104 (score 6.5). Genes: azrR (SO_3584): putative transcriptional regulator of azoreductase, AsnC family.
- azr-SO3586. Site: CTTTACAAGATTAAATAAAG at -62 (score 6.5). Genes: azr (SO_3585): NADPH-dependent FMN reductase; SO3586 (SO_3586): Glyoxalase family protein.
